Organism: Haemophilus ducreyi (strain 35000HP / ATCC 700724)

Regulator: HTH-type transcriptional repressor PurR, gene purR (HD_1641), UniProt Q7VL44
  Function: Is the main repressor of the genes involved in the de novo synthesis of purine nucleotides, regulating purB, purC, purEK, purF, purHD, purL, purMN and guaBA expression. PurR is allosterically activated to bind its cognate DNA by binding the purine corepressors, hypoxanthine or guanine, thereby effecting transcription repression.

Pathway: purine nucleotide biosynthesis (purine metabolism) in Haemophilus ducreyi (strain 35000HP / ATCC 700724).
